Organism: Homo sapiens
Modification: phosphorylation

Substrates and sites (the sources may list a subunit or partner of the modifying enzyme):
- BCKDHA: Ser337 [SIGNOR; PMID 19411760]

Enzyme: PPM1K
Protein name: Protein phosphatase Mn(2+)-dependent 1K